Organism: Homo sapiens

Complexes listed under this subunit:
1. HT_DM_Cluster142: AHCYL1, [this subunit], MYO18B, MYO18A, AHCYL2 [Compleat; PMID 22036573]

Subunit: NFKBIA